Curated chemical-gene interactions, Comparative Toxicogenomics Database
Organism: Homo sapiens

The compound results in increased expression of protein:
- HMOX1 (PMID 23712098)

Interactions in context:
- [the compound co-treated with 2,2'-azobis(2-amidinopropane)] results in increased expression of HMOX1 protein (PMID 23712098)
- the compound inhibits the reaction [Ethanol results in decreased expression of HMOX1 mRNA] (PMID 22484158)
- the compound inhibits the reaction [Ethanol results in decreased expression of HMOX1 protein] (PMID 22484158)
- the compound affects the localization of and results in increased activity of NFE2L2 protein (PMID 23712098)
- [the compound co-treated with 2,2'-azobis(2-amidinopropane)] affects the localization of and results in increased activity of NFE2L2 protein (PMID 23712098)
- [the compound co-treated with Ethanol] results in increased expression of NFE2L2 mRNA (PMID 22484158)
- the compound promotes the reaction [2,2'-azobis(2-amidinopropane) results in increased expression of NFE2L2 protein] (PMID 23712098)
- NFE2L2 protein affects the susceptibility to the compound (PMID 23712098)
- the compound inhibits the reaction [2,2'-azobis(2-amidinopropane) results in increased degradation of NFKBIA protein] (PMID 23712098)
- the compound inhibits the reaction [2,2'-azobis(2-amidinopropane) promotes the reaction [PTGS2 protein results in increased chemical synthesis of Dinoprostone]] (PMID 23712098)
- the compound inhibits the reaction [2,2'-azobis(2-amidinopropane) results in increased expression of PTGS2 protein] (PMID 23712098)
- the compound inhibits the reaction [2,2'-azobis(2-amidinopropane) affects the localization of RELA protein] (PMID 23712098)
- the compound inhibits the reaction [Ethanol results in increased expression of TNF] (PMID 22484158)

Effects on cell and tissue processes:
- the compound inhibits the reaction [2,2'-azobis(2-amidinopropane) results in increased membrane lipid catabolic process], in Keratinocytes, Cell Line (PMID 23712098)
- the compound affects negative regulation of ERK1 and ERK2 cascade, in Keratinocytes, Cell Line (PMID 23712098)
- the compound inhibits the reaction [2,2'-azobis(2-amidinopropane) affects positive regulation of cell death], in Keratinocytes, Cell Line (PMID 23712098)
- the compound affects positive regulation of DNA-templated transcription, in Keratinocytes, Cell Line (PMID 23712098)
- [the compound co-treated with 2,2'-azobis(2-amidinopropane)] affects positive regulation of DNA-templated transcription, in Keratinocytes, Cell Line (PMID 23712098)
- the compound inhibits the reaction [2,2'-azobis(2-amidinopropane) affects positive regulation of I-kappaB kinase/NF-kappaB signaling], in Keratinocytes, Cell Line (PMID 23712098)
- the compound inhibits the reaction [2,2'-azobis(2-amidinopropane) affects positive regulation of NF-kappaB transcription factor activity], in Keratinocytes, Cell Line (PMID 23712098)
- the compound inhibits the reaction [2,2'-azobis(2-amidinopropane) affects positive regulation of reactive oxygen species metabolic process], in Keratinocytes, Cell Line (PMID 23712098)
- the compound results in decreased regulation of p38MAPK cascade, in Keratinocytes, Cell Line (PMID 23712098)

Compound: lucidone (MeSH C529637)
